(4S,6S)-cis-Carveol <=> (+)-(S)-Carvone
KEGG reaction R06375

Equation:
(4S,6S)-cis-Carveol <=> (+)-(S)-Carvone

Compounds:
(+)-(S)-Carvone (C11383, C10H14O)
(4S,6S)-cis-Carveol (C11408, C10H16O)

Substrate-product pairs:
(+)-(S)-Carvone / (4S,6S)-cis-Carveol (RC00850)

Pathways:
Limonene degradation (map00903)

Comment:
unclear reaction
